A drug

Properties
  Formula: C10H20N2S4
  Exact mass: 296.0509
  Mol weight: 296.55

Efficacy
  Antialcohol dependence, Aldehyde dehydrogenase inhibitor

Diseases
  Management of selected chronic alcohol patients

Targets
  ALDH

Pathways of the targets
  Glycolysis / Gluconeogenesis (hsa00010)
  Fatty acid degradation (hsa00071)
  Pyruvate metabolism (hsa00620)

Interactions
  CYP inhibition: CYP2E1, CYP1A2

Class
  Metabolizing enzyme inhibitor
  DG01634  CYP1A2 inhibitor
  DG02884  CYP2E1 inhibitor

The drug described above: Disulfiram (JP18/USP/INN)
KEGG drug D00131
Also called: Antabuse (TN)

Classification
  Anatomical Therapeutic Chemical (ATC) classification > N NERVOUS SYSTEM > N07 OTHER NERVOUS SYSTEM DRUGS > N07B DRUGS USED IN ADDICTIVE DISORDERS > N07BB Drugs used in alcohol dependence > N07BB01 Disulfiram
  Anatomical Therapeutic Chemical (ATC) classification > P ANTIPARASITIC PRODUCTS, INSECTICIDES AND REPELLENTS > P03 ECTOPARASITICIDES, INCL. SCABICIDES, INSECTICIDES AND REPELLENTS > P03A ECTOPARASITICIDES, INCL. SCABICIDES > P03AA Sulfur containing products > P03AA04 Disulfiram
  USP drug classification > Anti-Addiction/Substance Abuse Treatment Agents > Alcohol Deterrents/Anti-craving > Disulfiram
  Therapeutic category of drugs in Japan > 3  Agents affecting metabolism > 39  Other agents affecting metabolism > 393  Habitual intoxication agents > 3939  Others
  Drug groups > Metabolizing enzyme inhibitor > DG01634  CYP1A2 inhibitor
  Drug groups > Metabolizing enzyme inhibitor > DG02884  CYP2E1 inhibitor
  Target-based classification of drugs > Enzymes > Oxidoreductases (EC1) > Dehydrogenases > ALDH
  Drugs listed in the Japanese Pharmacopoeia > Chemicals
  Drug metabolizing enzymes and transporters [br08309.html] > Drug metabolizing enzymes

Comment
  Same as: C01692
  Therapeutic category: 3939
  ATC code: N07BB01 P03AA04
  Product: D00131<JP/US>

Cross-references
  CAS: 97-77-8
  PubChem: 7847199
  LigandBox: D00131
  NIKKAJI: J3.980B
